3-(2-(3-guanidino-2-methyl-3-oxo-propenyl)-5-methylphenyl)-N-isopropylidene-2-methyl-acrylamide dihydrochloride
organism not stated, Comparative Toxicogenomics Database, MeSH C118956

3-(2-(3-guanidino-2-methyl-3-oxo-propenyl)-5-methylphenyl)-N-isopropylidene-2-methyl-acrylamide dihydrochloride results in decreased activity of protein:
- SLC9A3 (PMID 11159350)
